Signed pathway graph from BioCarta. Organism: Homo sapiens.

- PROC is released or formed from AXIN/APC/beta-catenin
- CTNNB1 is released or formed from AXIN/APC/beta-catenin
- DELTA/NOTCH/NOTCH(cleaved) is a complex of DELTA/NOTCH/NOTCH
- NEXT 0-0 is released or formed from ADAM17, DELTA/NOTCH/NOTCH
- NEXT 0-0 activates or gives rise to (+) NICD 0-0
- CK-1 activates or gives rise to (+) DVL1
- CSNK2A1 activates or gives rise to (+) DVL1
- DKK1/LRP6/KRM2 is a complex of KREMEN2, LRP6, DKK1
- DKK2/LRP6/KRM2 is a complex of KREMEN2, LRP6, DKK2
- LRP6/FRIZZLED is a complex of FZD1, LRP6
- Gamma Secretase activates or gives rise to (+) NICD 0-0
- NAKED inhibits (-) DVL1
- WNT/LRP6/FRIZZLED is a complex of WIF1, WNT1, LRP6/FRIZZLED
- WNT/LRP6/FRIZZLED activates or gives rise to (+) DVL1
- DVL1 inhibits (-) NICD 0-0
- AXIN1 is released or formed from DVL1, GSK3B, AXIN/APC/beta-catenin
- NICD 0-0 activates or gives rise to (+) NICD 0-0
- NICD 0-0 activates transcription of (+) LFNG; HES1; HEY2
- HES1 activates or gives rise to (+) HES1
- HES1 represses transcription of (-) HES1
- LFNG inhibits (-) NICD 0-0
- NICD/CSL is a complex of RBPSUH, NICD 0-0
- NICD/CSL activates transcription of (+) HES7
- HES7 activates or gives rise to (+) HES7
- HES7 represses transcription of (-) HES7

Genes (20): ADAM17, APC, AXIN1, CSNK2A1, CTNNB1, DKK1, DKK2, DVL1, FZD1, GSK3B, HES1, HES7, HEY2, KREMEN2, LFNG, LRP6, PROC, RBPJ, WIF1, WNT1

Pathway: segmentation clock